Berzins2022 - Crypthecodinium cohnii medium scale model (BioModels MODEL2112300001): Retinol metabolism
Organism: Crypthecodinium cohnii
1 reaction.

1. Palmitoyl-CoA:retinol O-acyltransferase (trans-retinol), EC 2.3.1.76
   Palmitoyl-CoA + Retinol => CoA + Retinyl palmitate  (cytoplasm)
   Note: Included by getKEGGModelForOrganism (using HMMs)